MNXR135425: R05489

Reaction: 2-methylbenzyl alcohol + Oxidized rubredoxin + H2O = o-xylene + O2 + Reduced rubredoxin
Not balanced or not checked.
EC numbers: 1.14.15.-

The same reaction in each source database:
- ModelSEED rxn06922 (R05489): O2 + o-Xylene + Reduced rubredoxin = H2O + 2-Methylbenzyl alcohol + Oxidized rubredoxin
